D-alanine degradation in Cereibacter sphaeroides (strain ATCC 17023 / DSM 158 / JCM 6121 / CCUG 31486 / LMG 2827 / NBRC 12203 / NCIMB 8253 / ATH 2.4.1.) (Rhodobacter sphaeroides)

Class: Amino-acid degradation

Sub-pathway: NH(3) and pyruvate from D-alanine
Step 1 of 1: D-amino acid dehydrogenase, gene dadA (RHOS4_31600), UniProt Q3IXK6, EC 1.4.99.-
  a D-alpha-amino acid + A + H2O = a 2-oxocarboxylate + AH2 + NH4(+) [RHEA:18125]
  Cofactors: FAD
